STARD3, StAR-related lipid transfer (START) domain containing 3 (Macaca mulatta)

Lipid-related gene in the LIPID MAPS Proteome Database (LMP014929). Gene ID 697212. UniProt F7B936, F7HE48.

Alternate names: StAR-related lipid transfer (START) domain containing 3;
Map Location: chromosome:16
Similarity: Contains START domain.
GO function: cholesterol binding (IEA)
GO process: progesterone biosynthetic process (IEA)
GO component: endosome (IEA); lysosomal membrane (IEA); mitochondrion (IEA)
Domains: MENTAL domain; START-like domain; START_lipid-bd_dom; Steroidogenic acute regulatory protein-like